apigenin + S-adenosyl-L-methionine = genkwanin + S-adenosyl-L-homocysteine + H(+)
Rhea reaction RHEA:73071

Left side:
- apigenin [apigenin-7-olate]: CHEBI:58470; formula C15H9O5, charge -1; SMILES O=c1cc(-c2ccc(O)cc2)oc2cc([O-])cc(O)c12
- S-adenosyl-L-methionine [S-adenosyl-L-methionine zwitterion]: CHEBI:59789; formula C15H23N6O5S, charge 1; SMILES C[S+](CC[C@H]([NH3+])C(=O)[O-])C[C@H]1O[C@@H](n2cnc3c(N)ncnc32)[C@H](O)[C@@H]1O
Right side:
- genkwanin [genkwanin(1−)]: CHEBI:192700; formula C16H11O5, charge -1; SMILES COc1cc([O-])c2c(=O)cc(-c3ccc(O)cc3)oc2c1
- S-adenosyl-L-homocysteine [S-adenosyl-L-homocysteine zwitterion]: CHEBI:57856; formula C14H20N6O5S, charge 0; SMILES Nc1ncnc2c1ncn2[C@@H]1O[C@H](CSCC[C@H]([NH3+])C(=O)[O-])[C@@H](O)[C@H]1O
- H(+) [hydron]: CHEBI:15378; formula H, charge 1; SMILES [H+]
Reaction SMILES (left to right): O=C1C=C(C2=CC=C(O)C=C2)OC2=C1C(O)=CC([O-])=C2.C[S+](CC[C@H]([NH3+])C(=O)[O-])C[C@H]1O[C@@H](N2C=NC3=C2N=CN=C3N)[C@H](O)[C@@H]1O>>COC1=CC2=C(C(=O)C=C(C3=CC=C(O)C=C3)O2)C([O-])=C1.NC1=NC=NC2=C1N=CN2[C@@H]1O[C@H](CSCC[C@H]([NH3+])C(=O)[O-])[C@@H](O)[C@H]1O.[H+]
Status: approved, chemically balanced.
Gene Ontology function: GO:0102529 apigenin 7-O-methyltransferase activity
Cross-references: MetaCyc RXN-14661

Enzymes curated in Swiss-Prot (4 proteins, 2 organisms):
- Mentha piperita (Peppermint) (Mentha aquatica x Mentha spicata): OMT1B, Flavonoid 7-O-methyltransferase 1B (Q6VMW1; physiological direction left-to-right; experimental; PMID:14697269); OMT1A, Flavonoid 7-O-methyltransferase 1A (Q6VMW2; physiological direction left-to-right; experimental; PMID:14697269)
- Ocimum basilicum (Sweet basil): FOMT1, Flavonoid 7-O-methyltransferase 1 (K0I977; physiological direction left-to-right; experimental; PMID:22923679); FOMT2, Flavonoid 7-O-methyltransferase 2 (K0II72; physiological direction left-to-right; experimental; PMID:22923679)

Literature: PMID:22923679, PMID:14697269
